A human signalling or metabolic network element (an asterisk marks a variant)

Definition
Metals -> ROS -> RAS -> RAF -> MEK -> ERK -> AP1

Steps
1. Metals (Arsenic, Cadmium, Cobalt, Chromium, Lead, Iron, Nickel) leads to ROS (Reactive oxygen species).
2. ROS activates RAS (HRAS, KRAS, NRAS).
3. RAS activates RAF (ARAF, BRAF, RAF1).
4. RAF activates MEK (MAP2K1, MAP2K2).
5. MEK activates ERK (MAPK1, MAPK3).
6. ERK activates AP1 (FOS, JUN).

Perturbants
C06269 (Metals)  Arsenic
C01413 (Metals)  Cadmium
C19171 (Metals)  Cobalt
C06268 (Metals)  Chromium
C06696 (Metals)  Lead
C00023 (Metals)  Iron
C00291 (Metals)  Nickel

Metabolites
Reactive oxygen species (C22381)

Genes
HRAS; HRas proto-oncogene, GTPase (GeneID 3265)
KRAS; KRAS proto-oncogene, GTPase (GeneID 3845)
NRAS; NRAS proto-oncogene, GTPase (GeneID 4893)
ARAF; A-Raf proto-oncogene, serine/threonine kinase (GeneID 369)
BRAF; B-Raf proto-oncogene, serine/threonine kinase (GeneID 673)
RAF1; Raf-1 proto-oncogene, serine/threonine kinase (GeneID 5894)
MAP2K1; mitogen-activated protein kinase kinase 1 (GeneID 5604)
MAP2K2; mitogen-activated protein kinase kinase 2 (GeneID 5605)
MAPK1; mitogen-activated protein kinase 1 (GeneID 5594)
MAPK3; mitogen-activated protein kinase 3 (GeneID 5595)
FOS; Fos proto-oncogene, AP-1 transcription factor subunit (GeneID 2353)
JUN; Jun proto-oncogene, AP-1 transcription factor subunit (GeneID 3725)

The network described above: Metals to RAS-ERK signaling pathway
KEGG network element N01408, Homo sapiens
Type: Env factor

Network maps
ERK signaling (cancer) (nt06210)

Pathways
Chemical carcinogenesis - reactive oxygen species (hsa05208)

Diseases
Renal cell carcinoma (H00021)
Prostate cancer (H00024)
Non-small cell lung cancer (H00014)
Small cell lung cancer (H00013)
Hepatocellular carcinoma (H00048)
Nasopharyngeal cancer (H00054)

References
Lee JC et al. Oxidative stress and metal carcinogenesis. Free Radic Biol Med 53:742-57 (2012) doi:10.1016/j.freeradbiomed.2012.06.002
Valko M et al. Free radicals, metals and antioxidants in oxidative stress-induced cancer. Chem Biol Interact 160:1-40 (2006) doi:10.1016/j.cbi.2005.12.009
Leonard SS et al. Metal-induced oxidative stress and signal transduction. Free Radic Biol Med 37:1921-42 (2004) doi:10.1016/j.freeradbiomed.2004.09.010
Kirtonia A et al. The multifaceted role of reactive oxygen species in tumorigenesis. Cell Mol Life Sci 77:4459-4483 (2020) doi:10.1007/s00018-020-03536-5
